Fortimicin KL1 (cpd17958) in ModelSEED biochemistry

formula C13H32N4O7, charge 4; SMILES C[NH2+][C@H]1[C@H](O)[C@@H](O)[C@H]([NH3+])[C@@H](O[C@H]2O[C@H](C[NH3+])[C@@H](O)[C@H](O)[C@H]2[NH3+])[C@@H]1O; InChIKey BYPFOZNNHPOWJK-IXMAVWSQSA-R

KEGG C17973; MetaCyc CPD-14219

Formed in:
- H2O [inside] + ATP [inside] + Fortimicin KL1 [inside] => ADP [inside] + Phosphate [inside] + H+ [inside] + Fortimicin KL1 [outside] (rxn18835, EC 3.6.3.44)